Reaction: H+ + L-2,3-Dihydrodipicolinate + alpha-NADPH <-> 2,3,4,5-Tetrahydrodipicolinate + alpha-NADP+ (SABIO-RK)

Escherichia coli: 4-hydroxy-tetrahydrodipicolinate reductase (EC 1.17.1.8), dapB (P04036). Source: Expression, purification, and characterization of Escherichia coli dihydrodipicolinate reductase (PMID 7893644).
  L-2,3-Dihydrodipicolinate + H+ + alpha-NADPH => 2,3,4,5-Tetrahydrodipicolinate + alpha-NADP+; recombinant; pH 7.8, 25 °C; Km(alpha-NADPH) 5.2e-05 ± 1.3e-05 M